Curated chemical-gene interactions, Comparative Toxicogenomics Database (part 16 of 16)
Organism: Mus musculus

- HU 308 inhibits the reaction [[Blood Glucose deficiency co-treated with the compound deficiency] results in increased positive regulation of protein localization to nucleus], in Microglia, Cell Line, Transformed (PMID 29560022)
- HU 308 inhibits the reaction [[[Blood Glucose deficiency co-treated with the compound deficiency] results in increased positive regulation of protein localization to nucleus] which affects the localization of RELA protein], in Microglia, Cell Line, Transformed (PMID 29560022)
- iodopravadoline inhibits the reaction [peoniflorin inhibits the reaction [[Blood Glucose deficiency co-treated with the compound deficiency] results in increased positive regulation of protein localization to nucleus]], in Microglia, Cell Line, Transformed (PMID 29560022)
- iodopravadoline inhibits the reaction [peoniflorin inhibits the reaction [[[Blood Glucose deficiency co-treated with the compound deficiency] results in increased positive regulation of protein localization to nucleus] which affects the localization of RELA protein]], in Microglia, Cell Line, Transformed (PMID 29560022)
- iodopravadoline promotes the reaction [[Blood Glucose deficiency co-treated with the compound deficiency] results in increased positive regulation of protein localization to nucleus], in Microglia, Cell Line, Transformed (PMID 29560022)
- iodopravadoline promotes the reaction [[[Blood Glucose deficiency co-treated with the compound deficiency] results in increased positive regulation of protein localization to nucleus] which affects the localization of RELA protein], in Microglia, Cell Line, Transformed (PMID 29560022)
- [the compound deficiency co-treated with the compound] results in increased positive regulation of protein localization to nucleus, in Myocytes, Cardiac, Cells, Cultured (PMID 31837296)
- [[the compound deficiency co-treated with the compound] results in increased positive regulation of protein localization to nucleus] which affects the localization of NFE2L2 protein, in Myocytes, Cardiac, Cells, Cultured (PMID 31837296)
- peoniflorin inhibits the reaction [[Blood Glucose deficiency co-treated with the compound deficiency] results in increased positive regulation of protein localization to nucleus], in Microglia, Cell Line, Transformed (PMID 29560022)
- peoniflorin inhibits the reaction [[[Blood Glucose deficiency co-treated with the compound deficiency] results in increased positive regulation of protein localization to nucleus] which affects the localization of RELA protein], in Microglia, Cell Line, Transformed (PMID 29560022)
- [Blood Glucose deficiency co-treated with the compound deficiency] inhibits the reaction [Adenosine Monophosphate results in increased positive regulation of protein serine/threonine kinase activity], in Liver (PMID 28477916)
- genipin inhibits the reaction [[Blood Glucose deficiency co-treated with the compound deficiency] inhibits the reaction [Adenosine Monophosphate results in increased positive regulation of protein serine/threonine kinase activity]], in Liver (PMID 28477916)
- sirtinol inhibits the reaction [genipin inhibits the reaction [[Blood Glucose deficiency co-treated with the compound deficiency] inhibits the reaction [Adenosine Monophosphate results in increased positive regulation of protein serine/threonine kinase activity]]], in Liver (PMID 28477916)
- Acetylcysteine inhibits the reaction [the compound deficiency results in increased positive regulation of reactive oxygen species biosynthetic process], in Testis, Epithelial Cells, Cell Line, Transformed (PMID 38295844)
- atractylenolide III inhibits the reaction [[the compound deficiency co-treated with Glucose deficiency] results in increased positive regulation of reactive oxygen species biosynthetic process], in Brain, Hippocampus, Neurons, Cell Line (PMID 39326406)
- CDX2 protein inhibits the reaction [the compound deficiency results in increased positive regulation of reactive oxygen species biosynthetic process], in Testis, Epithelial Cells, Cell Line, Transformed (PMID 38295844)
- Edaravone inhibits the reaction [[the compound deficiency co-treated with Glucose deficiency] results in increased positive regulation of reactive oxygen species biosynthetic process], in Brain, Hippocampus, Neurons, Cell Line (PMID 39326406)
- HIPK2 protein inhibits the reaction [[the compound deficiency co-treated with the compound] results in increased positive regulation of reactive oxygen species biosynthetic process], in Myocytes, Cardiac, Cells, Cultured (PMID 31837296)
- LINC01588 mRNA inhibits the reaction [[the compound deficiency co-treated with Blood Glucose deficiency] results in increased positive regulation of reactive oxygen species biosynthetic process], in Heart (PMID 35258167)
- MIR144 mRNA promotes the reaction [[the compound deficiency co-treated with Glucose deficiency] results in increased positive regulation of reactive oxygen species biosynthetic process], in Hippocampus, Neurons, Cell Line, Transformed (PMID 29457851)
- NFE2L2 protein promotes the reaction [HIPK2 protein inhibits the reaction [[the compound deficiency co-treated with the compound] results in increased positive regulation of reactive oxygen species biosynthetic process]], in Myocytes, Cardiac, Cells, Cultured (PMID 31837296)
- [the compound deficiency co-treated with Blood Glucose deficiency] results in increased positive regulation of reactive oxygen species biosynthetic process, in Heart (PMID 35258167)
- [the compound deficiency co-treated with Glucose deficiency] results in increased positive regulation of reactive oxygen species biosynthetic process, in Hippocampus, Neurons, Cell Line, Transformed (PMID 29457851)
- [the compound deficiency co-treated with Glucose deficiency] results in increased positive regulation of reactive oxygen species biosynthetic process, in Brain, Hippocampus, Neurons, Cell Line (PMID 39326406)
- [the compound deficiency co-treated with the compound] results in increased positive regulation of reactive oxygen species biosynthetic process, in Myocytes, Cardiac, Cells, Cultured (PMID 31837296)
- the compound deficiency results in increased positive regulation of reactive oxygen species biosynthetic process, in Testis, Epithelial Cells, Cell Line, Transformed (PMID 38295844)
- [the compound deficiency co-treated with Glucose deficiency] results in increased positive regulation of release of cytochrome c from mitochondria, in Mitochondria, Heart (PMID 25488258)
- Resveratrol inhibits the reaction [[the compound deficiency co-treated with Glucose deficiency] results in increased positive regulation of release of cytochrome c from mitochondria], in Mitochondria, Heart (PMID 25488258)
- VDAC1 protein inhibits the reaction [Resveratrol inhibits the reaction [[the compound deficiency co-treated with Glucose deficiency] results in increased positive regulation of release of cytochrome c from mitochondria]], in Mitochondria, Heart (PMID 25488258)
- VDAC1 protein promotes the reaction [[the compound deficiency co-treated with Glucose deficiency] results in increased positive regulation of release of cytochrome c from mitochondria], in Mitochondria, Heart (PMID 25488258)
- [NF1 gene mutant form results in increased susceptibility to the compound] which results in increased positive regulation of sprouting angiogenesis, in Retina (PMID 29847659)
- [R 59949 results in decreased positive regulation of transcription from RNA polymerase II promoter in response to hypoxia] which results in decreased susceptibility to the compound deficiency, in Brain (PMID 23043544)
- MIR144 mRNA inhibits the reaction [[the compound deficiency co-treated with Glucose deficiency] results in increased positive regulation of transcription from RNA polymerase II promoter in response to oxidative stress], in Hippocampus, Neurons, Cell Line, Transformed (PMID 29457851)
- [the compound deficiency co-treated with Glucose deficiency] results in increased positive regulation of transcription from RNA polymerase II promoter in response to oxidative stress, in Hippocampus, Neurons, Cell Line, Transformed (PMID 29457851)
- CYP1B1 gene mutant form promotes the reaction [the compound results in increased positive regulation of vascular endothelial growth factor production], in Lung (PMID 29939353)
- the compound results in increased positive regulation of vascular endothelial growth factor production, in Lung (PMID 29939353)
- [the compound deficiency co-treated with Blood Glucose deficiency] results in increased positive regulation of vasoconstriction, in Middle Cerebral Artery (PMID 29651748)
- the compound deficiency results in increased proteasomal protein catabolic process, in Neurons (PMID 23973622)
- PTGDS gene mutant form promotes the reaction [the compound deficiency results in increased proteasomal protein catabolic process], in Neurons (PMID 23973622)
- the compound deficiency affects protein import into nucleus, in Lung (PMID 39038764)
- [the compound deficiency affects protein import into nucleus] which affects the import of NFE2L2 protein, in Lung (PMID 39038764)
- [Blood Glucose deficiency co-treated with the compound deficiency] results in increased protein lipidation involved in autophagosome assembly, in Liver (PMID 28477916)
- epigallocatechin gallate inhibits the reaction [[the compound deficiency co-treated with Blood Glucose deficiency] results in increased protein lipidation involved in autophagosome assembly], in Heart (PMID 34740634)
- genipin inhibits the reaction [[Blood Glucose deficiency co-treated with the compound deficiency] results in increased protein lipidation involved in autophagosome assembly], in Liver (PMID 28477916)
- Octreotide inhibits the reaction [[[the compound deficiency co-treated with Blood Glucose deficiency] co-treated with [the compound co-treated with Blood Glucose]] results in decreased protein lipidation involved in autophagosome assembly], in Liver (PMID 35307376)
- [[the compound deficiency co-treated with Blood Glucose deficiency] co-treated with [the compound co-treated with Blood Glucose]] results in decreased protein lipidation involved in autophagosome assembly, in Liver (PMID 35307376)
- [the compound deficiency co-treated with Blood Glucose deficiency] results in increased protein lipidation involved in autophagosome assembly, in Heart (PMID 34740634)
- [the compound deficiency co-treated with the compound] results in decreased protein lipidation involved in autophagosome assembly, in Liver, Hepatocytes (PMID 35307376)
- SIRT1 promotes the reaction [SNHG12 mRNA inhibits the reaction [[the compound deficiency co-treated with the compound] results in decreased protein lipidation involved in autophagosome assembly]], in Liver, Hepatocytes (PMID 35307376)
- SNHG12 mRNA inhibits the reaction [[the compound deficiency co-treated with the compound] results in decreased protein lipidation involved in autophagosome assembly], in Liver, Hepatocytes (PMID 35307376)
- SNHG12 mRNA promotes the reaction [Octreotide inhibits the reaction [[[the compound deficiency co-treated with Blood Glucose deficiency] co-treated with [the compound co-treated with Blood Glucose]] results in decreased protein lipidation involved in autophagosome assembly]], in Liver (PMID 35307376)
- YAP1 promotes the reaction [SNHG12 mRNA inhibits the reaction [[the compound deficiency co-treated with the compound] results in decreased protein lipidation involved in autophagosome assembly]], in Liver, Hepatocytes (PMID 35307376)
- Carbon Monoxide inhibits the reaction [[isaxonine co-treated with NADP co-treated with the compound] results in increased protein modification process], in Microsomes, Liver (PMID 6547179)
- [isaxonine co-treated with NADP co-treated with the compound] results in increased protein modification process, in Microsomes, Liver (PMID 6547179)
- Methylcholanthrene promotes the reaction [[isaxonine co-treated with NADP co-treated with the compound] results in increased protein modification process], in Microsomes, Liver (PMID 6547179)
- Phenobarbital promotes the reaction [[isaxonine co-treated with NADP co-treated with the compound] results in increased protein modification process], in Microsomes, Liver (PMID 6547179)
- Piperonyl Butoxide inhibits the reaction [[isaxonine co-treated with NADP co-treated with the compound] results in increased protein modification process], in Microsomes, Liver (PMID 6547179)
- NFE2L2 protein affects the reaction [sulforaphane inhibits the reaction [the compound results in increased protein oxidation]], in Lung (PMID 30529165)
- [NFE2L2 protein affects the susceptibility to the compound] which affects protein oxidation, in Lung (PMID 30529165)
- the compound results in increased protein oxidation, in Lung (PMID 30529165)
- sulforaphane inhibits the reaction [the compound results in increased protein oxidation], in Lung (PMID 30529165)
- the compound deficiency results in increased protein ubiquitination, in Neurons (PMID 23973622)
- PTGDS gene mutant form inhibits the reaction [the compound deficiency results in increased protein ubiquitination], in Neurons (PMID 23973622)
- Ascorbic Acid inhibits the reaction [the compound deficiency results in increased reactive oxygen species biosynthetic process], in Myocytes, Cardiac, Cells, Cultured (PMID 31610156)
- NFE2L2 protein affects the reaction [PHLPP2 protein affects the reaction [the compound deficiency results in increased reactive oxygen species biosynthetic process]], in Myocytes, Cardiac, Cells, Cultured (PMID 31610156)
- the compound deficiency results in increased reactive oxygen species biosynthetic process, in Myocytes, Cardiac, Cells, Cultured (PMID 31610156)
- PHLPP2 protein affects the reaction [the compound deficiency results in increased reactive oxygen species biosynthetic process], in Myocytes, Cardiac, Cells, Cultured (PMID 31610156)
- PHLPP2 protein promotes the reaction [the compound deficiency results in increased reactive oxygen species biosynthetic process], in Myocytes, Cardiac, Cells, Cultured (PMID 31610156)
- TWS 119 inhibits the reaction [PHLPP2 protein promotes the reaction [the compound deficiency results in increased reactive oxygen species biosynthetic process]], in Myocytes, Cardiac, Cells, Cultured (PMID 31610156)
- 2-(1,3-benzodioxol-5-yl)-N-(5-methyl-4-(1-(2-methylbenzoyl)-2,3-dihydroindol-5-yl)-1,3-thiazol-2-yl)acetamide affects the reaction [SGMS2 protein affects the reaction [the compound deficiency results in increased reactive oxygen species metabolic process]], in Myocytes, Cardiac, Cells, Cultured (PMID 33111559)
- [Glucose deficiency co-treated with the compound deficiency] affects reactive oxygen species metabolic process, in Neurons, Cell Line, Tumor (PMID 33759271)
- [[Glucose deficiency co-treated with the compound deficiency] affects reactive oxygen species metabolic process] which results in increased abundance of Reactive the compound Species, in Neurons, Cell Line, Tumor (PMID 33759271)
- HIF1A protein affects the reaction [[[Glucose deficiency co-treated with the compound deficiency] affects reactive oxygen species metabolic process] which results in increased abundance of Reactive the compound Species], in Neurons, Cell Line, Tumor (PMID 33759271)
- HIF1A protein affects the reaction [MIR186 mRNA affects the reaction [[[Glucose deficiency co-treated with the compound deficiency] affects reactive oxygen species metabolic process] which results in increased abundance of Reactive the compound Species]], in Neurons, Cell Line, Tumor (PMID 33759271)
- MIR186 mRNA affects the reaction [[[Glucose deficiency co-treated with the compound deficiency] affects reactive oxygen species metabolic process] which results in increased abundance of Reactive the compound Species], in Neurons, Cell Line, Tumor (PMID 33759271)
- MIR186 mRNA inhibits the reaction [[[Glucose deficiency co-treated with the compound deficiency] affects reactive oxygen species metabolic process] which results in increased abundance of Reactive the compound Species], in Neurons, Cell Line, Tumor (PMID 33759271)
- the compound affects reactive oxygen species metabolic process, in 3T3-L1 Cells (PMID 22535284)
- the compound deficiency results in increased reactive oxygen species metabolic process, in Myocytes, Cardiac, Cells, Cultured (PMID 33111559)
- [the compound deficiency results in increased reactive oxygen species metabolic process] which results in increased abundance of Reactive the compound Species, in Myocytes, Cardiac, Cells, Cultured (PMID 33111559)
- the compound results in increased reactive oxygen species metabolic process, in 3T3 Cells (PMID 23034257)
- SB 216763 inhibits the reaction [the compound deficiency results in increased reactive oxygen species metabolic process], in Myocytes, Cardiac, Cells, Cultured (PMID 33111559)
- SB 216763 inhibits the reaction [SGMS2 protein promotes the reaction [[the compound deficiency results in increased reactive oxygen species metabolic process] which results in increased abundance of Reactive the compound Species]], in Myocytes, Cardiac, Cells, Cultured (PMID 33111559)
- SGMS2 protein affects the reaction [the compound deficiency results in increased reactive oxygen species metabolic process], in Myocytes, Cardiac, Cells, Cultured (PMID 33111559)
- SGMS2 protein promotes the reaction [[the compound deficiency results in increased reactive oxygen species metabolic process] which results in increased abundance of Reactive the compound Species], in Myocytes, Cardiac, Cells, Cultured (PMID 33111559)
- 1-(4-(6-bromobenzo(1,3)dioxol-5-yl)-3a,4,5,9b-tetrahydro-3H-cyclopenta(c)quinolin-8-yl)ethanone inhibits the reaction [the compound affects regulation of inositol 1,4,5-trisphosphate-sensitive calcium-release channel activity], in Retina, Astrocytes, Cells, Cultured (PMID 32996202)
- 4-(6-bromo-1,3-benzodioxol-5-yl)-3a,4,5,9b-3H-cyclopenta(c)quinoline inhibits the reaction [1-(4-(6-bromobenzo(1,3)dioxol-5-yl)-3a,4,5,9b-tetrahydro-3H-cyclopenta(c)quinolin-8-yl)ethanone inhibits the reaction [the compound affects regulation of inositol 1,4,5-trisphosphate-sensitive calcium-release channel activity]], in Retina, Astrocytes, Cells, Cultured (PMID 32996202)
- the compound affects regulation of inositol 1,4,5-trisphosphate-sensitive calcium-release channel activity, in Retina, Astrocytes, Cells, Cultured (PMID 32996202)
- MIR20A mRNA affects the reaction [the compound deficiency affects regulation of lung blood pressure], in Lung, Arteries (PMID 32720422)
- the compound deficiency affects regulation of lung blood pressure, in Lung, Arteries (PMID 32720422)
- [the compound deficiency co-treated with Glucose deficiency] affects regulation of membrane potential, in Substantia Nigra, Neurons (PMID 16624565)
- PARK7 protein affects the reaction [[the compound deficiency co-treated with Glucose deficiency] affects regulation of membrane potential], in Substantia Nigra, Neurons (PMID 16624565)
- bazedoxifene affects the reaction [the compound deficiency affects regulation of mitochondrial membrane potential], in Embryo, Mammalian, Neocortex, Cells, Cultured, Mitochondria (PMID 28859903)
- [ESR1 protein co-treated with ESR2 protein] affects the reaction [bazedoxifene affects the reaction [the compound deficiency affects regulation of mitochondrial membrane potential]], in Embryo, Mammalian, Neocortex, Cells, Cultured, Mitochondria (PMID 28859903)
- [ESR1 protein co-treated with ESR2 protein] affects the reaction [Raloxifene Hydrochloride affects the reaction [the compound deficiency affects regulation of mitochondrial membrane potential]], in Embryo, Mammalian, Neocortex, Cells, Cultured, Mitochondria (PMID 28859903)
- the compound deficiency affects regulation of mitochondrial membrane potential, in Embryo, Mammalian, Neocortex, Cells, Cultured, Mitochondria (PMID 28859903)
- the compound deficiency affects regulation of mitochondrial membrane potential, in Hippocampus, Cells, Cultured, Mitochondria (PMID 24846829)
- [the compound deficiency co-treated with Glucose deficiency] affects regulation of mitochondrial membrane potential, in Neurons, Cell Line, Tumor (PMID 25238743)
- Raloxifene Hydrochloride affects the reaction [the compound deficiency affects regulation of mitochondrial membrane potential], in Embryo, Mammalian, Neocortex, Cells, Cultured, Mitochondria (PMID 28859903)
- Raloxifene Hydrochloride affects the reaction [the compound deficiency affects regulation of mitochondrial membrane potential], in Hippocampus, Cells, Cultured, Mitochondria (PMID 24846829)
- Glutathione affects the reaction [the compound affects regulation of oxygen metabolic process], in Liver (PMID 678250)
- the compound affects regulation of oxygen metabolic process, in Liver (PMID 678250)
- beta-Naphthoflavone inhibits the reaction [CYP1A1 gene mutant form promotes the reaction [the compound results in increased response to increased oxygen levels]], in Lung (PMID 28201809)
- CYP1A1 gene mutant form promotes the reaction [the compound results in increased response to increased oxygen levels], in Lung (PMID 28201809)
- the compound results in increased response to increased oxygen levels, in Lung (PMID 28201809)
- the compound affects response to insulin, in 3T3-L1 Cells (PMID 22535284)
- the compound deficiency results in increased response to xenobiotic stimulus, in Mouse Embryonic Stem Cells, Myocytes, Cardiac, Embryoid Bodies (PMID 34537371)
- [the compound deficiency results in increased response to xenobiotic stimulus] which results in increased susceptibility to flusilazole, in Mouse Embryonic Stem Cells, Myocytes, Cardiac, Embryoid Bodies (PMID 34537371)
- [[the compound deficiency results in increased response to xenobiotic stimulus] which results in increased susceptibility to flusilazole] which results in increased expression of POU5F1 mRNA, in Mouse Embryonic Stem Cells, Myocytes, Cardiac, Embryoid Bodies (PMID 34537371)
- [the compound deficiency results in increased response to xenobiotic stimulus] which results in increased susceptibility to Valproic Acid, in Mouse Embryonic Stem Cells, Myocytes, Cardiac, Embryoid Bodies (PMID 34537371)
- [[the compound deficiency results in increased response to xenobiotic stimulus] which results in increased susceptibility to Valproic Acid] which results in increased expression of HIF1A mRNA, in Mouse Embryonic Stem Cells, Myocytes, Cardiac, Embryoid Bodies (PMID 34537371)
- [[the compound deficiency results in increased response to xenobiotic stimulus] which results in increased susceptibility to Valproic Acid] which results in increased expression of NES mRNA, in Mouse Embryonic Stem Cells, Myocytes, Cardiac, Embryoid Bodies (PMID 34537371)
- [[the compound deficiency results in increased response to xenobiotic stimulus] which results in increased susceptibility to Valproic Acid] which results in increased expression of POU5F1 mRNA, in Mouse Embryonic Stem Cells, Myocytes, Cardiac, Embryoid Bodies (PMID 34537371)
- [[the compound deficiency results in increased response to xenobiotic stimulus] which results in increased susceptibility to Valproic Acid] which results in increased expression of SNAI2 mRNA, in Mouse Embryonic Stem Cells, Myocytes, Cardiac, Embryoid Bodies (PMID 34537371)
- the compound results in increased response to xenobiotic stimulus, in Mouse Embryonic Stem Cells, Myocytes, Cardiac, Embryoid Bodies (PMID 34537371)
- [the compound results in increased response to xenobiotic stimulus] which results in increased susceptibility to flusilazole, in Mouse Embryonic Stem Cells, Myocytes, Cardiac, Embryoid Bodies (PMID 34537371)
- [[the compound results in increased response to xenobiotic stimulus] which results in increased susceptibility to flusilazole] which results in decreased expression of MSX2 mRNA, in Mouse Embryonic Stem Cells, Myocytes, Cardiac, Embryoid Bodies (PMID 34537371)
- [[the compound results in increased response to xenobiotic stimulus] which results in increased susceptibility to flusilazole] which results in decreased expression of MYH6 mRNA, in Mouse Embryonic Stem Cells, Myocytes, Cardiac, Embryoid Bodies (PMID 34537371)
- [[the compound results in increased response to xenobiotic stimulus] which results in increased susceptibility to flusilazole] which results in decreased expression of NES mRNA, in Mouse Embryonic Stem Cells, Myocytes, Cardiac, Embryoid Bodies (PMID 34537371)
- [the compound results in increased response to xenobiotic stimulus] which results in increased susceptibility to Valproic Acid, in Mouse Embryonic Stem Cells, Myocytes, Cardiac, Embryoid Bodies (PMID 34537371)
- [[the compound results in increased response to xenobiotic stimulus] which results in increased susceptibility to Valproic Acid] which results in decreased expression of HIF1A mRNA, in Mouse Embryonic Stem Cells, Myocytes, Cardiac, Embryoid Bodies (PMID 34537371)
- [[the compound results in increased response to xenobiotic stimulus] which results in increased susceptibility to Valproic Acid] which results in increased expression of BMP4 mRNA, in Mouse Embryonic Stem Cells, Myocytes, Cardiac, Embryoid Bodies (PMID 34537371)
- the compound affects retinal blood vessel morphogenesis, in Retina (PMID 22956610)
- phosphomannopentaose sulfate affects the reaction [the compound affects retinal blood vessel morphogenesis], in Retina (PMID 22956610)
- the compound deficiency results in increased Rho-dependent protein serine/threonine kinase activity, in Pulmonary Artery (PMID 30831131)
- the compound deficiency affects the reaction [Amiloride results in decreased sodium ion transport], in Nose, Epithelial Cells (PMID 25946147)
- [N,N-dimethylsphingosine results in decreased sphingosine-1-phosphate receptor signaling pathway] which results in decreased susceptibility to the compound deficiency, in Brain (PMID 23043544)
- MIR34C promotes the reaction [the compound results in increased superoxide anion generation], in Heart (PMID 35848756)
- the compound results in increased superoxide anion generation, in Heart (PMID 35848756)
- SRT1720 inhibits the reaction [the compound results in increased superoxide anion generation], in Heart (PMID 35848756)
- 2-(1,3-benzodioxol-5-yl)-N-(5-methyl-4-(1-(2-methylbenzoyl)-2,3-dihydroindol-5-yl)-1,3-thiazol-2-yl)acetamide inhibits the reaction [Isoflurane inhibits the reaction [[Glucose deficiency co-treated with the compound deficiency] results in decreased superoxide dismutase activity]], in Cerebral Cortex, Neurons, Cells, Cultured (PMID 33508982)
- 2-(1,3-benzodioxol-5-yl)-N-(5-methyl-4-(1-(2-methylbenzoyl)-2,3-dihydroindol-5-yl)-1,3-thiazol-2-yl)acetamide promotes the reaction [[Glucose deficiency co-treated with the compound deficiency] results in decreased superoxide dismutase activity], in Cerebral Cortex, Neurons, Cells, Cultured (PMID 33508982)
- cyclopamine inhibits the reaction [polydatin inhibits the reaction [[the compound deficiency co-treated with Glucose deficiency] results in decreased superoxide dismutase activity]], in Kidney Tubules, Epithelial Cells, Cells, Cultured (PMID 27481074)
- cyclopamine promotes the reaction [[the compound deficiency co-treated with Glucose deficiency] results in decreased superoxide dismutase activity], in Kidney Tubules, Epithelial Cells, Cells, Cultured (PMID 27481074)
- [Glucose deficiency co-treated with the compound deficiency] results in decreased superoxide dismutase activity, in Cerebral Cortex, Neurons, Cells, Cultured (PMID 33508982)
- Isoflurane inhibits the reaction [2-(1,3-benzodioxol-5-yl)-N-(5-methyl-4-(1-(2-methylbenzoyl)-2,3-dihydroindol-5-yl)-1,3-thiazol-2-yl)acetamide promotes the reaction [[Glucose deficiency co-treated with the compound deficiency] results in decreased superoxide dismutase activity]], in Cerebral Cortex, Neurons, Cells, Cultured (PMID 33508982)
- Isoflurane inhibits the reaction [[Glucose deficiency co-treated with the compound deficiency] results in decreased superoxide dismutase activity], in Cerebral Cortex, Neurons, Cells, Cultured (PMID 33508982)
- [the compound deficiency co-treated with Glucose deficiency] results in decreased superoxide dismutase activity, in Kidney Tubules, Epithelial Cells, Cells, Cultured (PMID 27481074)
- polydatin inhibits the reaction [[the compound deficiency co-treated with Glucose deficiency] results in decreased superoxide dismutase activity], in Kidney Tubules, Epithelial Cells, Cells, Cultured (PMID 27481074)

Compound: Oxygen (MeSH D010100)
